# centrosomal protein CEP83
KEGG ortholog K16754
Symbol: CEP83, CCDC41

## Diseases
  Nephronophthisis (H00537)

## Functional classification
  KEGG Orthology (KO) > Brite Hierarchies > Protein families: genetic information processing > Chromosome and associated proteins
  KEGG Orthology (KO) > Brite Hierarchies > Protein families: signaling and cellular processes > Cilium and associated proteins
  Chromosome and associated proteins > Eukaryotic type > Centrosome formation proteins > Other centriole associated proteins
  Cilium and associated proteins > Primary cilia and associated proteins > Other primary cilia associated proteins

## Genes in model organisms
  Homo sapiens (human): CEP83
  Mus musculus (house mouse): Cep83
  Rattus norvegicus (rat): Cep83l1, Cep83
  Danio rerio (zebrafish): cep83

## References
  Tanos BE et al. Centriole distal appendages promote membrane docking, leading to cilia initiation. Genes Dev 27:163-8 (2013) PMID:23348840
